Organism: Leptospira borgpetersenii serovar Hardjo-bovis (strain L550)

Sub-pathway: chorismate from D-erythrose 4-phosphate and phosphoenolpyruvate
Step 4 of 7: Shikimate dehydrogenase (NADP(+)), gene aroE (LBL_0779), UniProt Q054A8, EC 1.1.1.25
  shikimate + NADP(+) = 3-dehydroshikimate + NADPH + H(+) [RHEA:17737]
  Function: Involved in the biosynthesis of the chorismate, which leads to the biosynthesis of aromatic amino acids. Catalyzes the reversible NADPH linked reduction of 3-dehydroshikimate (DHSA) to yield shikimate (SA).
  Evidence for the pathway: by sequence model
Step 5 of 7: Shikimate kinase, gene aroK (LBL_4121), UniProt Q04WV5, EC 2.7.1.71
  shikimate + ATP = 3-phosphoshikimate + ADP + H(+) [RHEA:13121]
  Cofactors: Mg(2+)
  Location: Cytoplasm
  Evidence for the pathway: by sequence model
Step 6 of 7: 3-phosphoshikimate 1-carboxyvinyltransferase, gene aroA (LBL_2099), UniProt Q04ZI3, EC 2.5.1.19
  3-phosphoshikimate + phosphoenolpyruvate => 5-O-(1-carboxyvinyl)-3-phosphoshikimate + phosphate [RHEA:21256]
  Location: Cytoplasm
  Evidence for the pathway: by sequence model
Step 7 of 7: Chorismate synthase, gene aroC (LBL_2947), UniProt Q04XD2, EC 4.2.3.5
  5-O-(1-carboxyvinyl)-3-phosphoshikimate = chorismate + phosphate [RHEA:21020]
  Cofactors: FMNH2
  Evidence for the pathway: by sequence model

Pathway: chorismate biosynthesis (metabolic intermediate biosynthesis) in Leptospira borgpetersenii serovar Hardjo-bovis (strain L550).
